Curated chemical-gene interactions, Comparative Toxicogenomics Database (part 23 of 37)
Organism: Rattus norvegicus

- [the compound co-treated with bisphenol F co-treated with bisphenol S] results in decreased expression of PLA2R1 mRNA (PMID 36041667)
- [the compound co-treated with Estradiol] results in decreased expression of PLAAT1 mRNA (PMID 26496021)
- [the compound co-treated with Testosterone] results in increased expression of PLAAT1 mRNA (PMID 26496021)
- [the compound co-treated with Estradiol] results in increased expression of PLAC8 mRNA (PMID 26496021)
- [the compound co-treated with Estradiol] results in increased expression of PLAG1 mRNA (PMID 26496021)
- [the compound co-treated with bisphenol F co-treated with bisphenol S] results in decreased expression of PLBD2 mRNA (PMID 36041667)
- [the compound co-treated with Testosterone] results in increased expression of PLCB1 mRNA (PMID 26496021)
- [the compound co-treated with tributyltin] results in increased expression of PLCB4 mRNA (PMID 31129395)
- [the compound co-treated with tributyltin] results in increased expression of PLCE1 mRNA (PMID 31129395)
- [the compound co-treated with Estradiol] results in decreased expression of PLCG1 mRNA (PMID 26496021)
- [the compound co-treated with Testosterone] results in increased expression of PLCH1 mRNA (PMID 26496021)
- [the compound co-treated with tributyltin] results in decreased expression of PLD3 mRNA (PMID 31129395)
- [the compound co-treated with bisphenol F co-treated with bisphenol S] results in increased expression of PLEKHA1 mRNA (PMID 36041667)
- [the compound co-treated with bisphenol F co-treated with bisphenol S] results in increased expression of PLEKHB1 mRNA (PMID 36041667)
- [the compound co-treated with Estradiol] results in increased expression of PLEKHH1 mRNA (PMID 26496021)
- [the compound co-treated with Diethylhexyl Phthalate co-treated with Dibutyl Phthalate] affects the methylation of PLEKHH3 promoter (PMID 23359474)
- [the compound co-treated with Testosterone] results in increased expression of PLEKHJ1 mRNA (PMID 26496021)
- [the compound co-treated with bisphenol F co-treated with bisphenol S] results in increased expression of PLEKHN1 mRNA (PMID 36041667)
- [the compound co-treated with Estradiol] results in increased expression of PLET1 mRNA (PMID 26496021)
- [the compound co-treated with Diethylhexyl Phthalate co-treated with Dibutyl Phthalate] affects the methylation of PLIN5 promoter (PMID 23359474)
- Mifepristone inhibits the reaction [progesterone-11-bovine serum albumin inhibits the reaction [the compound results in increased phosphorylation of PLN protein]] (PMID 28324061)
- Mifepristone inhibits the reaction [Progesterone inhibits the reaction [the compound results in increased phosphorylation of PLN protein]] (PMID 28324061)
- Pertussis Toxin inhibits the reaction [Progesterone inhibits the reaction [the compound results in increased phosphorylation of PLN protein]] (PMID 28324061)
- progesterone-11-bovine serum albumin inhibits the reaction [the compound results in increased phosphorylation of PLN protein] (PMID 28324061)
- Progesterone inhibits the reaction [the compound results in increased phosphorylation of PLN protein] (PMID 28324061)
- Wortmannin inhibits the reaction [Progesterone inhibits the reaction [the compound results in increased phosphorylation of PLN protein]] (PMID 28324061)
- [the compound co-treated with bisphenol F co-treated with bisphenol S] results in increased expression of PLPP1 mRNA (PMID 36041667)
- [the compound co-treated with bisphenol F co-treated with bisphenol S] results in decreased expression of PLPPR3 mRNA (PMID 36041667)
- [the compound co-treated with Estradiol] results in increased expression of PLS1 mRNA (PMID 26496021)
- [the compound co-treated with Genistein] results in increased methylation of PLXDC1 gene (PMID 28505145)
- [the compound co-treated with tributyltin] results in increased expression of PLXDC2 mRNA (PMID 31129395)
- [the compound co-treated with Estradiol] results in decreased expression of PM20D1 mRNA (PMID 26496021)
- [the compound co-treated with bisphenol F co-treated with bisphenol S] results in increased expression of PMM2 mRNA (PMID 36041667)
- [the compound co-treated with tributyltin] results in increased expression of PNMA8A mRNA (PMID 31129395)
- [the compound co-treated with bisphenol F co-treated with bisphenol S] results in decreased expression of PNO1 mRNA (PMID 36041667)
- [the compound co-treated with bisphenol F co-treated with bisphenol S] results in decreased expression of PNOC mRNA (PMID 36041667)
- [the compound co-treated with bisphenol F co-treated with bisphenol S] results in increased expression of PNP mRNA (PMID 36041667)
- the compound promotes the reaction [Fructose results in decreased expression of PNPLA2 mRNA] (PMID 31661889)
- Fructose promotes the reaction [the compound results in decreased expression of PNPLA2 mRNA] (PMID 31661889)
- lithospermate B inhibits the reaction [the compound results in decreased expression of PNPLA2 protein] (PMID 34165232)
- [the compound co-treated with bisphenol F co-treated with bisphenol S] results in increased expression of PNPLA6 mRNA (PMID 36041667)
- [the compound co-treated with tributyltin] results in increased expression of PNPLA8 mRNA (PMID 31129395)
- [the compound co-treated with tributyltin] results in increased expression of POC1B mRNA (PMID 31129395)
- [the compound co-treated with Estradiol] results in increased expression of POF1B mRNA (PMID 26496021)
- [the compound co-treated with Estradiol] results in increased expression of POLE2 mRNA (PMID 26496021)
- [the compound co-treated with Genistein] results in increased methylation of POLM gene (PMID 28505145)
- [the compound co-treated with Testosterone] results in increased expression of POLR1C mRNA (PMID 26496021)
- [the compound co-treated with bisphenol F co-treated with bisphenol S] results in decreased expression of POLR1G mRNA (PMID 36041667)
- [the compound co-treated with Estradiol] results in decreased expression of POLR2C mRNA (PMID 26496021)
- [the compound co-treated with bisphenol F co-treated with bisphenol S] results in increased expression of POLR2K mRNA (PMID 36041667)
- [the compound co-treated with bisphenol F co-treated with bisphenol S] results in increased expression of POLR3H mRNA (PMID 36041667)
- [the compound co-treated with bisphenol F co-treated with bisphenol S] results in increased expression of POMGNT2 mRNA (PMID 36041667)
- [the compound co-treated with Estradiol] results in decreased expression of POMT1 mRNA (PMID 26496021)
- [the compound co-treated with Estradiol] results in increased expression of PON2 mRNA (PMID 26496021)
- [the compound co-treated with bisphenol F co-treated with bisphenol S] results in increased expression of POP5 mRNA (PMID 36041667)
- [the compound co-treated with bisphenol F co-treated with bisphenol S] results in decreased expression of POR mRNA (PMID 36041667)
- Curcumin inhibits the reaction [the compound results in decreased expression of PORCN mRNA] (PMID 25963729)
- [the compound co-treated with bisphenol F co-treated with bisphenol S] results in decreased expression of POU2F2 mRNA (PMID 36041667)
- [the compound co-treated with bisphenol F co-treated with bisphenol S] results in decreased expression of POU2F3 mRNA (PMID 36041667)
- [the compound co-treated with Streptozocin] results in decreased expression of POU5F1 protein (PMID 35187753)
- [the compound co-treated with tributyltin] results in decreased expression of POU5F2 mRNA (PMID 31129395)
- [the compound co-treated with Estradiol] results in increased expression of PPAP2A mRNA (PMID 26496021)
- cyanidin-3-O-beta-glucopyranoside inhibits the reaction [the compound results in increased expression of PPARA protein] (PMID 36597173)
- Dietary Fats inhibits the reaction [the compound results in increased expression of PPARA mRNA] (PMID 25112833)
- lithospermate B inhibits the reaction [the compound results in decreased expression of PPARA protein] (PMID 34165232)
- Resveratrol inhibits the reaction [[the compound co-treated with Dietary Fats] results in decreased expression of PPARA mRNA] (PMID 31489946)
- Wortmannin inhibits the reaction [the compound results in decreased expression of PPARA mRNA] (PMID 23399309)
- [the compound co-treated with bisphenol F co-treated with bisphenol S] results in decreased expression of PPARD mRNA (PMID 36041667)
- Wortmannin inhibits the reaction [the compound results in decreased expression of PPARD mRNA] (PMID 23399309)
- [the compound co-treated with tributyltin] results in increased expression of PPARG protein (PMID 31129395)
- cyanidin-3-O-beta-glucopyranoside inhibits the reaction [the compound results in increased expression of PPARG mRNA] (PMID 36597173)
- [Dietary Fats co-treated with the compound] results in increased expression of PPARG mRNA (PMID 25112833)
- lithospermate B inhibits the reaction [the compound results in increased expression of PPARG mRNA] (PMID 34165232)
- Wortmannin inhibits the reaction [the compound results in decreased expression of PPARG mRNA] (PMID 23399309)
- Acetylcysteine inhibits the reaction [the compound results in decreased expression of PPARGC1A protein] (PMID 30641872)
- lithospermate B inhibits the reaction [the compound results in decreased expression of PPARGC1A protein] (PMID 34165232)
- [the compound co-treated with Estradiol] results in decreased expression of PPAT mRNA (PMID 26496021)
- [the compound co-treated with Testosterone] results in increased expression of PPFIA2 mRNA (PMID 26496021)
- [the compound co-treated with bisphenol F co-treated with bisphenol S] results in decreased expression of PPFIA3 mRNA (PMID 36041667)
- [the compound co-treated with Estradiol] results in decreased expression of PPFIBP1 mRNA (PMID 26496021)
- [the compound co-treated with bisphenol F co-treated with bisphenol S] results in decreased expression of PPIA mRNA (PMID 36041667)
- [the compound co-treated with Genistein] results in increased methylation of PPIB gene (PMID 28505145)
- [the compound co-treated with Testosterone] results in increased expression of PPIB mRNA (PMID 26496021)
- [the compound co-treated with bisphenol F co-treated with bisphenol S] results in increased expression of PPID mRNA (PMID 36041667)
- [the compound co-treated with bisphenol F co-treated with bisphenol S] results in increased expression of PPIH mRNA (PMID 36041667)
- [the compound co-treated with Testosterone] results in increased expression of PPIL1 mRNA (PMID 26496021)
- [the compound co-treated with bisphenol F co-treated with bisphenol S] results in decreased expression of PPIL2 mRNA (PMID 36041667)
- [the compound co-treated with bisphenol F co-treated with bisphenol S] results in decreased expression of PPIP5K1 mRNA (PMID 36041667)
- [the compound co-treated with bisphenol F co-treated with bisphenol S] results in decreased expression of PPME1 mRNA (PMID 36041667)
- [the compound co-treated with bisphenol F co-treated with bisphenol S] results in increased expression of PPP1CB mRNA (PMID 36041667)
- [the compound co-treated with Diethylhexyl Phthalate co-treated with Dibutyl Phthalate] affects the methylation of PPP1R10 promoter (PMID 23359474)
- [the compound co-treated with bisphenol F co-treated with bisphenol S] results in decreased expression of PPP1R14A mRNA (PMID 36041667)
- [the compound co-treated with bisphenol F co-treated with bisphenol S] results in decreased expression of PPP1R14B mRNA (PMID 36041667)
- [the compound co-treated with Estradiol] results in decreased expression of PPP1R14B mRNA (PMID 26496021)
- [the compound co-treated with Estradiol] results in increased expression of PPP1R14C mRNA (PMID 26496021)
- [the compound co-treated with Testosterone] results in decreased expression of PPP1R1A mRNA (PMID 26496021)
- [the compound co-treated with bisphenol F co-treated with bisphenol S] results in increased expression of PPP1R3A mRNA (PMID 36041667)
- [the compound co-treated with Estradiol] results in increased expression of PPP1R3B mRNA (PMID 26496021)
- [the compound co-treated with tributyltin] results in increased expression of PPP1R8 mRNA (PMID 31129395)
- [the compound co-treated with bisphenol F co-treated with bisphenol S] results in decreased expression of PPP1R9B mRNA (PMID 36041667)
- [the compound co-treated with bisphenol F co-treated with bisphenol S] results in decreased expression of PPP2R2B mRNA (PMID 36041667)
- [the compound co-treated with Estradiol] results in increased expression of PPP2R2C mRNA (PMID 26496021)
- [the compound co-treated with bisphenol F co-treated with bisphenol S] results in increased expression of PPP3CA mRNA (PMID 36041667)
- [the compound co-treated with Estradiol] results in increased expression of PPP4R3C mRNA (PMID 26496021)
- [the compound co-treated with bisphenol F co-treated with bisphenol S] results in decreased expression of PPP5C mRNA (PMID 36041667)
- [the compound co-treated with bisphenol F co-treated with bisphenol S] results in decreased expression of PPP6R3 mRNA (PMID 36041667)
- [the compound co-treated with tributyltin] results in increased expression of PPWD1 mRNA (PMID 31129395)
- [the compound co-treated with bisphenol F co-treated with bisphenol S] results in decreased expression of PRAM1 mRNA (PMID 36041667)
- [the compound co-treated with tributyltin] results in decreased expression of PRAMEF20 mRNA (PMID 31129395)
- [the compound co-treated with bisphenol F co-treated with bisphenol S] results in increased expression of PRAMEX2 mRNA (PMID 36041667)
- [the compound co-treated with bisphenol F co-treated with bisphenol S] results in increased expression of PRDM16 mRNA (PMID 36041667)
- [the compound co-treated with Estradiol] results in increased expression of PRDM9 mRNA (PMID 26496021)
- [the compound co-treated with bisphenol F co-treated with bisphenol S] results in increased expression of PRDX2 mRNA (PMID 36041667)
- [the compound co-treated with Testosterone] results in increased expression of PRDX2 mRNA (PMID 26496021)
- [Fructose co-treated with the compound] results in increased expression of PRDX6 protein (PMID 26930160)
- [the compound co-treated with Estradiol] results in increased expression of PRG3 mRNA (PMID 26496021)
- [the compound co-treated with Genistein] results in increased methylation of PRIM2 gene (PMID 28505145)
- [4-nonylphenol results in increased susceptibility to the compound] which results in decreased expression of PRKAA2 mRNA (PMID 30228064)
- [the compound co-treated with 4-nonylphenol] results in decreased expression of PRKAA2 mRNA (PMID 30228064)
- [the compound co-treated with Estradiol] results in decreased expression of PRKAA2 mRNA (PMID 26496021)
- [the compound co-treated with bisphenol F co-treated with bisphenol S] results in decreased expression of PRKACA mRNA (PMID 36041667)
- [the compound co-treated with Testosterone] results in increased expression of PRKACA mRNA (PMID 26496021)
- [the compound co-treated with bisphenol F co-treated with bisphenol S] results in decreased expression of PRKACB mRNA (PMID 36041667)
- [the compound co-treated with Estradiol] results in decreased expression of PRKCA mRNA (PMID 26496021)
- [Phytochemicals co-treated with the compound] affects the expression of PRKCA (PMID 20136622)
- [the compound co-treated with bisphenol F co-treated with bisphenol S] results in increased expression of PRKCG mRNA (PMID 36041667)
- [the compound co-treated with tributyltin] results in increased expression of PRKD3 mRNA (PMID 31129395)
- [the compound co-treated with enzacamene co-treated with octylmethoxycinnamate co-treated with butylparaben co-treated with Androgen Antagonists co-treated with Acetaminophen] results in decreased expression of PRKN mRNA (PMID 25607892)
- [the compound co-treated with enzacamene co-treated with octylmethoxycinnamate co-treated with butylparaben] results in decreased expression of PRKN mRNA (PMID 25607892)
- [the compound co-treated with Estradiol] results in decreased expression of PRKX mRNA (PMID 26496021)
- the compound inhibits the reaction [TRH protein results in increased secretion of PRL protein] (PMID 29305326)
- the compound inhibits the reaction [Triiodothyronine results in increased secretion of PRL protein] (PMID 17615682)
- the compound results in increased expression of and results in increased secretion of PRL protein (PMID 27830003)
- Fulvestrant inhibits the reaction [the compound results in increased expression of PRL mRNA] (PMID 19463694)
- Fulvestrant inhibits the reaction [the compound results in increased secretion of PRL protein] (PMID 19463694)
- Nifedipine inhibits the reaction [the compound results in increased secretion of PRL protein] (PMID 15811834)
- [the compound co-treated with Testosterone] results in decreased expression of PRL2C1 mRNA (PMID 26496021)
- [the compound co-treated with Genistein] results in increased methylation of PRL3A1 gene (PMID 28505145)
- [the compound co-treated with Genistein] results in increased methylation of PRL3B1 gene (PMID 28505145)
- [the compound co-treated with Genistein] results in increased methylation of PRL3C1 gene (PMID 28505145)
- the compound inhibits the reaction [Estradiol results in decreased expression of PRM2 mRNA] (PMID 27174447)
- [the compound co-treated with tributyltin] results in decreased expression of PROC mRNA (PMID 31129395)
- [the compound co-treated with bisphenol F co-treated with bisphenol S] results in decreased expression of PRPF31 mRNA (PMID 36041667)
- [the compound co-treated with bisphenol F co-treated with bisphenol S] results in decreased expression of PRPF40B mRNA (PMID 36041667)
- [the compound co-treated with bisphenol F co-treated with bisphenol S] results in decreased expression of PRPF8 mRNA (PMID 36041667)
- [the compound co-treated with Diethylhexyl Phthalate co-treated with Dibutyl Phthalate] affects the methylation of PRPS2 promoter (PMID 23359474)
- [the compound co-treated with bisphenol F co-treated with bisphenol S] results in decreased expression of PRR12 mRNA (PMID 36041667)
- [the compound co-treated with bisphenol F co-treated with bisphenol S] results in increased expression of PRR13 mRNA (PMID 36041667)
- [the compound co-treated with Testosterone] results in increased expression of PRR15 mRNA (PMID 26496021)
- [the compound co-treated with tributyltin] results in increased expression of PRR4 mRNA (PMID 31129395)
- [the compound co-treated with Genistein] results in increased methylation of PRR5 gene (PMID 28505145)
- [the compound co-treated with bisphenol F co-treated with bisphenol S] results in decreased expression of PRR7 mRNA (PMID 36041667)
- [the compound co-treated with bisphenol F co-treated with bisphenol S] results in decreased expression of PRRC2A mRNA (PMID 36041667)
- [the compound co-treated with tributyltin] results in decreased expression of PRRG3 mRNA (PMID 31129395)
- [the compound co-treated with bisphenol F co-treated with bisphenol S] results in decreased expression of PRRT1 mRNA (PMID 36041667)
- [the compound co-treated with bisphenol F co-treated with bisphenol S] results in decreased expression of PRSS12 mRNA (PMID 36041667)
- [the compound co-treated with Genistein] results in decreased methylation of PRSS27 gene (PMID 28505145)
- [the compound co-treated with bisphenol F co-treated with bisphenol S] results in decreased expression of PRSS35 mRNA (PMID 36041667)
- [the compound co-treated with bisphenol F co-treated with bisphenol S] results in increased expression of PRSS53 mRNA (PMID 36041667)
- [the compound co-treated with Diethylhexyl Phthalate co-treated with Dibutyl Phthalate] affects the methylation of PRSS57 promoter (PMID 23359474)
- [the compound co-treated with Estradiol] results in decreased expression of PRXL2C mRNA (PMID 26496021)
- [the compound co-treated with Estradiol] results in decreased expression of PSAT1 mRNA (PMID 26496021)
- [the compound co-treated with bisphenol F co-treated with bisphenol S] results in increased expression of PSMA1 mRNA (PMID 36041667)
- [the compound co-treated with bisphenol F co-treated with bisphenol S] results in decreased expression of PSMA3 mRNA (PMID 36041667)
- [the compound co-treated with Estradiol] results in decreased expression of PSMA6 mRNA (PMID 26496021)
- [the compound co-treated with Diethylhexyl Phthalate co-treated with Dibutyl Phthalate] affects the methylation of PSMA6-PS1 promoter (PMID 23359474)
- [the compound co-treated with bisphenol F co-treated with bisphenol S] results in decreased expression of PSMA7 mRNA (PMID 36041667)
- [the compound co-treated with bisphenol F co-treated with bisphenol S] results in decreased expression of PSMB1 mRNA (PMID 36041667)
- [the compound co-treated with bisphenol F co-treated with bisphenol S] results in decreased expression of PSMB3 mRNA (PMID 36041667)
- [the compound co-treated with bisphenol F co-treated with bisphenol S] results in increased expression of PSMB5 mRNA (PMID 36041667)
- [the compound co-treated with bisphenol F co-treated with bisphenol S] results in decreased expression of PSMD13 mRNA (PMID 36041667)
- [the compound co-treated with bisphenol F co-treated with bisphenol S] results in increased expression of PSMD2 mRNA (PMID 36041667)
- [the compound co-treated with bisphenol F co-treated with bisphenol S] results in decreased expression of PSMD3 mRNA (PMID 36041667)
- [the compound co-treated with bisphenol F co-treated with bisphenol S] results in increased expression of PSMD4 mRNA (PMID 36041667)
- [the compound co-treated with Estradiol] results in decreased expression of PSMD5 mRNA (PMID 26496021)
- [the compound co-treated with Estradiol] results in decreased expression of PSMD6 mRNA (PMID 26496021)
- [the compound co-treated with bisphenol F co-treated with bisphenol S] results in increased expression of PSME1 mRNA (PMID 36041667)
- [the compound co-treated with bisphenol F co-treated with bisphenol S] results in decreased expression of PSME2 mRNA (PMID 36041667)
- [the compound co-treated with bisphenol F co-treated with bisphenol S] results in increased expression of PSMG3 mRNA (PMID 36041667)
- [the compound co-treated with tributyltin] results in increased expression of PSMG3 mRNA (PMID 31129395)
- [the compound co-treated with bisphenol F co-treated with bisphenol S] results in decreased expression of PSPC1 mRNA (PMID 36041667)
- [the compound co-treated with bisphenol F co-treated with bisphenol S] results in decreased expression of PSTPIP2 mRNA (PMID 36041667)
- [the compound co-treated with Genistein] results in increased methylation of PSTPIP2 gene (PMID 28505145)
- [the compound co-treated with Estradiol] results in increased expression of PTBP3 mRNA (PMID 26496021)
- 4-nonylphenol promotes the reaction [the compound results in decreased phosphorylation of PTEN protein] (PMID 30228064)
- [the compound co-treated with Diethylhexyl Phthalate] results in decreased expression of PTEN protein (PMID 34910997)
- the compound inhibits the reaction [4-nonylphenol results in decreased phosphorylation of PTEN protein] (PMID 30228064)
- [Plant Extracts co-treated with the compound] results in decreased expression of PTEN mRNA (PMID 29777495)
- [the compound co-treated with Estradiol] results in increased expression of PTGDR mRNA (PMID 26496021)
- [the compound co-treated with bisphenol F co-treated with bisphenol S] results in decreased expression of PTGES3 mRNA (PMID 36041667)
- [the compound co-treated with Testosterone] results in decreased expression of PTGR1 mRNA (PMID 26496021)
- Grape Seed Proanthocyanidins inhibits the reaction [the compound results in increased expression of PTGS2 mRNA] (PMID 34505250)
- p-coumaric acid inhibits the reaction [the compound results in increased expression of PTGS2 protein] (PMID 38513920)
- Phytochemicals inhibits the reaction [the compound results in increased expression of PTGS2 protein] (PMID 22446810)
- [Sodium Selenite results in increased abundance of Selenium] inhibits the reaction [the compound results in increased expression of PTGS2 mRNA] (PMID 30526071)
- [the compound co-treated with bisphenol F co-treated with bisphenol S] results in decreased expression of PTMA mRNA (PMID 36041667)
- [the compound co-treated with bisphenol F co-treated with bisphenol S] results in decreased expression of PTMS mRNA (PMID 36041667)
- [the compound co-treated with Estradiol] results in increased expression of PTN mRNA (PMID 26496021)
- [the compound co-treated with bisphenol F co-treated with bisphenol S] results in decreased expression of PTOV1 mRNA (PMID 36041667)
- [the compound co-treated with Estradiol] results in increased expression of PTP4A1L1 mRNA (PMID 26496021)
- [the compound co-treated with bisphenol F co-treated with bisphenol S] results in increased expression of PTP4A3 mRNA (PMID 36041667)
- [the compound co-treated with Genistein] results in increased methylation of PTPN14 gene (PMID 28505145)
- [the compound co-treated with bisphenol F co-treated with bisphenol S] results in increased expression of PTPN18 mRNA (PMID 36041667)
- [the compound co-treated with Estradiol] results in increased expression of PTPN18 mRNA (PMID 26496021)
- [the compound co-treated with Testosterone] results in decreased expression of PTPN21 mRNA (PMID 26496021)
- [the compound co-treated with bisphenol F co-treated with bisphenol S] results in increased expression of PTPN5 mRNA (PMID 36041667)
- [the compound co-treated with bisphenol F co-treated with bisphenol S] results in increased expression of PTPRN mRNA (PMID 36041667)
- [the compound co-treated with tributyltin] results in decreased expression of PTPRN mRNA (PMID 31129395)
- [the compound co-treated with Estradiol] results in increased expression of PTPRN2 mRNA (PMID 26496021)
- [the compound co-treated with Diethylhexyl Phthalate co-treated with Dibutyl Phthalate] affects the methylation of PTPRS promoter (PMID 23359474)
- [the compound co-treated with Genistein] results in increased methylation of PTPRT gene (PMID 28505145)
- [the compound co-treated with tributyltin] results in decreased expression of PTPRT mRNA (PMID 31129395)
- [the compound co-treated with bisphenol F co-treated with bisphenol S] results in decreased expression of PTS mRNA (PMID 36041667)
- [the compound co-treated with bisphenol F co-treated with bisphenol S] results in increased expression of PUF60 mRNA (PMID 36041667)
- [the compound co-treated with bisphenol F co-treated with bisphenol S] results in decreased expression of PUM3L1 mRNA (PMID 36041667)
- [Fructose co-treated with the compound] results in increased expression of PURA protein (PMID 26930160)
- [the compound co-treated with Diethylhexyl Phthalate co-treated with Dibutyl Phthalate] affects the methylation of PUSL1 promoter (PMID 23359474)
- [the compound co-treated with Estradiol] results in increased expression of PWWP3B mRNA (PMID 26496021)
- [the compound co-treated with Estradiol] results in decreased expression of PXYLP1 mRNA (PMID 26496021)
- [the compound co-treated with Testosterone] results in increased expression of PXYLP1 mRNA (PMID 26496021)
- [the compound co-treated with Estradiol] results in decreased expression of PYCR1 mRNA (PMID 26496021)
- [the compound co-treated with Diethylhexyl Phthalate co-treated with Dibutyl Phthalate] affects the methylation of PYGL promoter (PMID 23359474)
- [the compound co-treated with Estradiol] results in increased expression of PYGL mRNA (PMID 26496021)
- [the compound co-treated with bisphenol F co-treated with bisphenol S] results in increased expression of QDPR mRNA (PMID 36041667)
- [the compound co-treated with bisphenol F co-treated with bisphenol S] results in decreased expression of QNG1 mRNA (PMID 36041667)
- [the compound co-treated with Estradiol] results in increased expression of QPRT mRNA (PMID 26496021)
- [the compound co-treated with Testosterone] results in decreased expression of QRFPRL mRNA (PMID 26496021)
- [the compound co-treated with Testosterone] results in decreased expression of QSER1 mRNA (PMID 26496021)
- [the compound co-treated with bisphenol F co-treated with bisphenol S] results in decreased expression of QSOX1 mRNA (PMID 36041667)
- [the compound co-treated with bisphenol F co-treated with bisphenol S] results in increased expression of RAB10 mRNA (PMID 36041667)
- [the compound co-treated with bisphenol F co-treated with bisphenol S] results in increased expression of RAB11A mRNA (PMID 36041667)
- [the compound co-treated with bisphenol F co-treated with bisphenol S] results in decreased expression of RAB11FIP2 mRNA (PMID 36041667)
- [the compound co-treated with bisphenol F co-treated with bisphenol S] results in increased expression of RAB11FIP3 mRNA (PMID 36041667)
- [the compound co-treated with Testosterone] results in decreased expression of RAB12 mRNA (PMID 26496021)
- [the compound co-treated with Diethylhexyl Phthalate co-treated with Dibutyl Phthalate] affects the methylation of RAB13 promoter (PMID 23359474)
- [the compound co-treated with Estradiol] results in decreased expression of RAB13 mRNA (PMID 26496021)
- [the compound co-treated with bisphenol F co-treated with bisphenol S] results in increased expression of RAB22A mRNA (PMID 36041667)
- [the compound co-treated with bisphenol F co-treated with bisphenol S] results in decreased expression of RAB23 mRNA (PMID 36041667)
- [the compound co-treated with tributyltin] results in increased expression of RAB24 mRNA (PMID 31129395)
- [the compound co-treated with bisphenol F co-treated with bisphenol S] results in decreased expression of RAB27A mRNA (PMID 36041667)
- [the compound co-treated with Estradiol] results in decreased expression of RAB27A mRNA (PMID 26496021)
- [the compound co-treated with Testosterone] results in decreased expression of RAB27A mRNA (PMID 26496021)

Compound: bisphenol A (MeSH C006780)
